Organism: Thermococcus kodakarensis (strain ATCC BAA-918 / JCM 12380 / KOD1) (Pyrococcus kodakaraensis (strain KOD1))

Sub-pathway: FAD from FMN
Step 1 of 1: FAD synthase, gene ribL (TK2274), UniProt Q5JHT4, EC 2.7.7.2
  FMN + ATP + H(+) = FAD + diphosphate [RHEA:17237]
  Cofactors: a divalent metal cation
  Function: Catalyzes the transfer of the AMP portion of ATP to flavin mononucleotide (FMN) to produce flavin adenine dinucleotide (FAD) coenzyme.
  Evidence for the pathway: by sequence model

Pathway: FAD biosynthesis (cofactor biosynthesis) in Thermococcus kodakarensis (strain ATCC BAA-918 / JCM 12380 / KOD1) (Pyrococcus kodakaraensis (strain KOD1)).
